Organism: Homo sapiens
Modification: phosphorylation

Substrates and sites (the sources may list a subunit or partner of the modifying enzyme):
ESR1: Ser104 [HPRD, PhosphoSite, phosphoELM]; Ser106 [HPRD, PhosphoSite, phosphoELM]
EZH2: Thr345 [PhosphoSite, REACH, RLIMS-P, SIGNOR, Sparser, dbPTM; PMID 21123648, 21659531, 23549878, 25334066, 25800736, 29576612, 30093632, 32873321, 33519211, 20935635]; Thr350 [PhosphoSite]; Thr487 [PhosphoSite, REACH, RLIMS-P, SIGNOR, Sparser; PMID 21123648, 21131960, 21659531, 22187039, 22964433, 23438432, 23526793, 25038756, 25691891, 25800736, 25841987, 27941792, 30093632, 31874209, 32537408, 32873321, 33247371, 33408782, 33519211, 33593912, 34067359]; Thr492 [HPRD, PhosphoSite, phosphoELM]
FANCG: Ser387 [HPRD, KEA, PhosphoSite, SIGNOR, phosphoELM; PMID 15367677]
FEN1: Ser187 [HPRD, KEA, PhosphoSite, SIGNOR, Sparser, phosphoELM; PMID 12853968, 20929870, 33827468]
FERMT1: Ser174 [SIGNOR; PMID 35469017]; Ser176 [SIGNOR; PMID 35469017]; Ser179 [SIGNOR; PMID 35469017]
FERMT2: Ser175 [SIGNOR; PMID 35469017]; Ser177 [SIGNOR; PMID 35469017]; Ser180 [SIGNOR; PMID 35469017]; Ser186 [SIGNOR; PMID 35469017]
FLNA: Ser1084 [PhosphoSite, Sparser; PMID 25445790]; Ser1436 [HPRD, KEA, PhosphoSite, RLIMS-P; PMID 17408621]; Ser1459 [PhosphoSite]; Ser1533 [HPRD, KEA, PhosphoSite, phosphoELM; PMID 18669648]; Ser1630 [HPRD, PhosphoSite, phosphoELM]
FMNL2: Ser1016 [PhosphoSite, REACH, SIGNOR, Sparser; PMID 29930204]
FOXK2: Ser373 [HPRD, PhosphoSite, SIGNOR, phosphoELM; PMID 20810654]; Ser428 [HPRD, PhosphoSite, SIGNOR, phosphoELM; PMID 20810654]
FOXM1: Ser251 [SIGNOR; PMID 19737929]; Thr596 [KEA, PhosphoSite, phosphoELM; PMID 15024056]; Thr600 [PhosphoSite, REACH, Sparser; PMID 23240008]; Thr611 [HPRD, KEA, PhosphoSite, REACH, RLIMS-P, SIGNOR, Sparser, dbPTM; PMID 15024056, 19737929, 23240008, 28387346, 19160488]; Thr620 [PhosphoSite, RLIMS-P; PMID 23240008]; Thr649 [HPRD, KEA, PhosphoSite, phosphoELM; PMID 15024056]; Ser693 [dbPTM; PMID 19160488]
FOXO1: Ser249 [PhosphoSite, REACH, RLIMS-P, SIGNOR, Sparser, dbPTM; PMID 18356527, 18408765, 19124971, 19473886, 22280365, 23029264, 24948874, 25590687, 27035875, 33801718, 33976536]
FZR1: Ser151 [HPRD, PhosphoSite, phosphoELM]; Ser163 [HPRD, KEA, PhosphoSite, phosphoELM; PMID 17570479]
GAPVD1: Ser950 [PhosphoSite]; Ser977 [HPRD, PhosphoSite]
GATA2: Thr176 [PhosphoSite, SIGNOR; PMID 25670854]
GFAP: Ser8 [HPRD, KEA, PhosphoSite, REACH, Sparser, phosphoELM; PMID 12177195, 7822264, 1379174, 27565725, 9832553]
GIGYF2: Ser30 [HPRD, PhosphoSite, phosphoELM]
GJA1: Ser255 [PhosphoSite, REACH, RLIMS-P; PMID 22739962, 9472011]; Ser262 [PhosphoSite]
GMPS: Thr318 [HPRD, PhosphoSite]
GOLGA2: Ser37 [HPRD, PhosphoSite, SIGNOR, phosphoELM; PMID 10769027, 16964243, 18669648, 18691976, 19007248, 19691289, 20068231, 9753325]
GORASP1: Ser274 [REACH, RLIMS-P, SIGNOR, Sparser; PMID 15834132, 18762583, 23259055, 23453991, 30154935]; Ser373 [SIGNOR; PMID 15678101]
GRIN2A: Ser1232 [HPRD, KEA, phosphoELM; PMID 17570479]
H1-1: Ser2 [KEA; PMID 7499230]; Thr4 [HPRD, KEA, phosphoELM; PMID 7499230]
H1-4: Thr18 [HPRD, PhosphoSite, phosphoELM]
HASPIN: Thr128 [PhosphoSite, SIGNOR; PMID 24413556]
HIF1A: Ser668 [PhosphoSite, REACH, RLIMS-P, SIGNOR, Sparser; PMID 24189531, 24858415, 27027353, 27245613, 30925920, 33383924]; Ser692 [PhosphoSite]
HJURP: Ser412 [PhosphoSite]; Ser448 [PhosphoSite]; Ser473 [PhosphoSite]
HMGA1: Ser36 [HPRD, PhosphoSite, RLIMS-P, SIGNOR, Sparser, dbPTM; PMID 17960875, 31582725, 33409278, 17081983, 17924679, 18669648, 19413330]; Thr42 [HPRD, KEA, PhosphoSite; PMID 17924679, 18669648, 1939057, 19413330, 20068230, 20068231]; Thr53 [HPRD, KEA, PhosphoSite, SIGNOR, Sparser, dbPTM, phosphoELM; PMID 17924679, 18669648, 1939057, 19413330, 19664995, 20068231, 15302935, 11602345, 17960875, 20068230, 20123066, 33409278]; Thr67 [HPRD, KEA; PMID 1939057, 15302935]; Thr78 [HPRD, KEA, PhosphoSite, SIGNOR, Sparser, dbPTM, phosphoELM; PMID 1939057, 15302935, 11602345, 17960875]
HMGA2: Ser44 [HPRD, KEA, PhosphoSite, SIGNOR, phosphoELM; PMID 10636877, 18707149, 19413330, 19664994]; Ser59 [HPRD, KEA, SIGNOR, phosphoELM; PMID 10636877]
HMGCS1: Ser495 [HPRD, PhosphoSite, phosphoELM]
HMGN5: Thr31 [HPRD, PhosphoSite, phosphoELM]
HNRNPK: Ser216 [HPRD, PhosphoSite, phosphoELM]
IL16: Thr56 [HPRD, KEA; PMID 12450396]; Thr757 [HPRD, KEA, PhosphoSite; PMID 12450396, 17570479]
INCENP: Thr59 [KEA, PhosphoSite, REACH, RLIMS-P, Sparser; PMID 16378098, 19303298, 21149564, 24656812, 25798441, 26460953, 26528436, 28314740, 30684807, 32356865]; Thr412 [REACH, SIGNOR, Sparser; PMID 16378098, 20427271, 20633640, 26460953, 29971233]
ING1: Ser126 [PhosphoSite]; Ser269 [HPRD, PhosphoSite]
IREB2: Ser157 [KEA, PhosphoSite, REACH, SIGNOR, Sparser, phosphoELM; PMID 18574241, 21348856]
IRS2: Ser391 [HPRD, KEA, PhosphoSite, phosphoELM; PMID 18669648]
ISL1: Ser269 [PhosphoSite, REACH, Sparser; PMID 33962568]
ITPR1: Ser406 [HPRD, PhosphoSite]; Ser421 [HPRD, KEA, PhosphoSite; PMID 14635192, 16237118]; Thr785 [HPRD, PhosphoSite]; Thr800 [HPRD, KEA, PhosphoSite; PMID 14635192]
JUNB: Ser186 [KEA; PMID 10790372]
KAT5: Ser86 [HPRD, KEA, PhosphoSite, SIGNOR; PMID 12468530, 18669648, 16103124]; Ser90 [HPRD, KEA, PhosphoSite, RLIMS-P, SIGNOR, Sparser, dbPTM, phosphoELM; PMID 12468530, 18669648, 17570479, 16103124, 26829474]; Ser119 [HPRD, KEA, PhosphoSite, phosphoELM; PMID 12468530, 18669648]; Ser123 [HPRD, KEA, PhosphoSite, phosphoELM; PMID 12468530, 18669648]
KAT7: Thr85 [HPRD, PhosphoSite, REACH, SIGNOR, dbPTM, phosphoELM; PMID 18250300, 23955388, 18669648, 19413330, 19690332]; Thr88 [HPRD, PhosphoSite, REACH, RLIMS-P, SIGNOR, dbPTM, phosphoELM; PMID 18250300, 23955388, 16964243, 18669648, 19413330, 19690332]
KDM5B: Ser1328 [PhosphoSite]; Ser1456 [PhosphoSite, REACH, SIGNOR, Sparser; PMID 31776402]
KHDRBS1: Thr317 [HPRD, KEA, PhosphoSite, SIGNOR, phosphoELM; PMID 9315091]
KIF11: Thr926 [HPRD, KEA, PhosphoSite, REACH, RLIMS-P, SIGNOR, Sparser, dbPTM, phosphoELM; PMID 16565220, 19007248, 19413330, 19664994, 19691289, 20068230, 20068231, 8548803, 9235942, 19001501, 26615533, 27492783, 28487562, 33280275, 33397492, 19690332]
KIF20A: Ser7 [PhosphoSite]; Ser21 [PhosphoSite]; Thr198 [PhosphoSite]; Ser532 [PhosphoSite]; Thr857 [PhosphoSite]; Ser867 [PhosphoSite]; Ser878 [PhosphoSite]
KIF20B: Thr1604 [HPRD, KEA, PhosphoSite; PMID 11470801]; Thr1644 [HPRD, KEA, PhosphoSite, SIGNOR, dbPTM; PMID 11470801]
KIF22: Ser427 [HPRD, PhosphoSite, phosphoELM]; Thr463 [HPRD, KEA, PhosphoSite, SIGNOR, phosphoELM; PMID 12727876]
KIF2C: Thr537 [PhosphoSite, RLIMS-P, SIGNOR; PMID 20368358, 29230353]
KIF4A: Thr1161 [PhosphoSite, SIGNOR; PMID 29771379]
KIFC1: Ser6 [PhosphoSite, REACH, SIGNOR, Sparser; PMID 24510915, 27102297, 33397932]; Ser26 [PhosphoSite]; Ser31 [PhosphoSite]
KMT2E: Thr912 [PhosphoSite, REACH, Sparser; PMID 27002166]
KMT5A: Ser59 [HPRD, PhosphoSite, phosphoELM]; Ser100 [PhosphoSite, SIGNOR; PMID 20966048]
KPNA2: Thr9 [PhosphoSite]; Ser62 [PhosphoSite]
KRT18: Ser34 [HPRD, KEA, PhosphoSite, SIGNOR, Sparser, dbPTM, phosphoELM; PMID 15368451, 18669648, 19007248, 19415658, 20068231, 9524113, 16083285, 10623656]
KRT8: Ser432 [KEA, PhosphoSite, REACH, SIGNOR, phosphoELM; PMID 11788583, 9054461, 9524113, 97207326, 19409407]; Ser460 [HPRD, PhosphoSite, phosphoELM]
LATS1: Thr490 [HPRD, KEA, PhosphoSite, REACH, Sparser; PMID 12372621, 23985307]; Ser613 [HPRD, KEA, PhosphoSite, REACH, SIGNOR, Sparser, phosphoELM; PMID 12372621, 18691976, 15688006, 23985307, 25482410]
LBR: Ser71 [KEA, PhosphoSite, RLIMS-P, SIGNOR, dbPTM, phosphoELM; PMID 14718546, 17570479, 20576617, 21795390, 9045635]; Ser86 [RLIMS-P, dbPTM; PMID 21795390]
LDHA: Thr248 [PhosphoSite]; Thr277 [PhosphoSite]
LIG1: Ser76 [HPRD, PhosphoSite, SIGNOR, phosphoELM; PMID 12851383]
LIG3: Thr191 [PhosphoSite]; Ser210 [HPRD, PhosphoSite, phosphoELM]; Ser913 [HPRD, PhosphoSite]
LIMD1: Ser272 [KEA, PhosphoSite; PMID 17570479]; Ser277 [PhosphoSite]; Ser421 [PhosphoSite]; Ser424 [PhosphoSite]
LMNA: Thr19 [HPRD, KEA, PhosphoSite, RLIMS-P, Sparser, phosphoELM; PMID 16565220, 16964243, 17924679, 18212344, 18669648, 18767875, 19413330, 19415658, 19651622, 19664995, 19691289, 20068231, 7925482, 17081983, 95010153, 23870088, 33030403]; Ser22 [HPRD, KEA, PhosphoSite, RLIMS-P, SIGNOR, Sparser, phosphoELM; PMID 16565220, 16964243, 17287340, 17924679, 18212344, 18452278, 18491316, 18669648, 18691976, 18707149, 18767875, 19007248, 19413330, 19415658, 19651622, 19664994, 19664995, 19691289, 20058876, 20068231, 20166139, 2344612, 7925482, 17081983, 95010153, 18815303, 19165338, 21389115, 23427156, 23870088, 24556839, 26922519, 33030403]; Ser390 [HPRD, KEA, PhosphoSite, SIGNOR, phosphoELM; PMID 17570479, 18815303]; Ser392 [HPRD, KEA, PhosphoSite, SIGNOR, Sparser, phosphoELM; PMID 16964243, 17924679, 18077418, 18212344, 18491316, 18669648, 18691976, 18767875, 19007248, 19415658, 19651622, 19664994, 19664995, 19691289, 20068231, 20166139, 2344612, 7925482, 15302935, 16083285, 16565220, 17081983, 17570479, 95010153, 18815303, 21389115, 33030403]
LMNB1: Ser23 [HPRD, KEA, PhosphoSite, phosphoELM; PMID 16565220, 16964243, 17287340, 18669648, 18691976, 18767875, 19007248, 19413330, 19415658, 19651622, 19664994, 19664995, 19691289, 20058876, 20068231, 8034666, 17081983, 90263082]; Ser393 [HPRD, PhosphoSite, phosphoELM]
LRRK1: Thr1427 [PhosphoSite]
MAP2K1: Thr286 [HPRD, KEA, PhosphoSite, RLIMS-P, Reactome, SIGNOR, phosphoELM; PMID 11684694, 12609978, 25971971, 8114697]; Thr292 [HPRD, PhosphoSite, RLIMS-P, Reactome, SIGNOR, phosphoELM; PMID 8114697]
MAP3K11: Ser548 [SIGNOR; PMID 35843311]
MAP4: Ser431 [HPRD, KEA; PMID 11683421, 15216889, 9398320, 20068231]; Ser522 [KEA; PMID 11683421, 15216889, 9398320]; Ser696 [HPRD, KEA, PhosphoSite, SIGNOR, phosphoELM; PMID 11683421, 20068231, 9398320, 15216889, 17570479, 10791892]; Ser787 [HPRD, KEA, PhosphoSite, SIGNOR, phosphoELM; PMID 11683421, 19415658, 19664995, 19691289, 20068231, 9398320, 15216889, 17570479, 10791892]; Thr892 [PhosphoSite]; Thr901 [PhosphoSite]; Thr917 [HPRD, PhosphoSite]
MAP7: Ser209 [PhosphoSite]; Ser231 [HPRD, PhosphoSite, phosphoELM]
MAPK3: Ser343 [PhosphoSite, SIGNOR; PMID 26459638]
MAPK6: Ser684 [PhosphoSite, Reactome, SIGNOR; PMID 20236090]; Ser688 [PhosphoSite, Reactome, SIGNOR; PMID 20236090]; Thr698 [PhosphoSite, Reactome, SIGNOR; PMID 20236090]; Ser705 [PhosphoSite, Reactome, SIGNOR; PMID 20236090]
MAPT: Thr95 [HPRD, KEA; PMID 9614189]; Thr153 [KEA, PhosphoSite; PMID 9614189]; Ser202 [PhosphoSite]; Thr205 [PhosphoSite]; Thr212 [PhosphoSite]; Thr231 [PhosphoSite]; Ser235 [PhosphoSite]; Ser404 [PhosphoSite]; Thr470 [HPRD, KEA, PhosphoSite; PMID 9614189]; Ser537 [HPRD, PhosphoSite, phosphoELM]; Thr540 [HPRD, PhosphoSite, phosphoELM]; Thr547 [HPRD, PhosphoSite, phosphoELM]; Thr552 [HPRD, PhosphoSite, phosphoELM]; Thr566 [HPRD, PhosphoSite, phosphoELM]; Ser570 [HPRD, PhosphoSite, phosphoELM]; Thr708 [HPRD, PhosphoSite, phosphoELM]; Ser731 [HPRD, PhosphoSite, phosphoELM]; Ser739 [HPRD, PhosphoSite, REACH, phosphoELM; PMID 11086171]
MASTL: Thr194 [PhosphoSite, REACH, RLIMS-P, SIGNOR; PMID 22354989, 24391510, 26872783]; Thr207 [SIGNOR; PMID 22354989]; Ser875 [PhosphoSite]
MCL1: Ser64 [PhosphoSite, REACH, RLIMS-P, Sparser; PMID 19652536, 22125448, 25733019, 26769847, 27418942]; Thr92 [PhosphoSite, REACH, RLIMS-P, SIGNOR, Sparser; PMID 18676833, 20526282, 23577147, 24814761, 26769847, 27166195, 27418942, 27738316, 27927753]
MCM3: Ser112 [KEA, REACH, RLIMS-P, Sparser; PMID 18524952, 21658608, 33572760]; Thr719 [KEA; PMID 17242355, 18524952]
MCM4: Thr7 [HPRD, KEA, PhosphoSite, phosphoELM; PMID 16519687, 12714602, 16517729]; Thr19 [HPRD, KEA, PhosphoSite, SIGNOR, phosphoELM; PMID 12714602, 16964243, 20068231, 11454864, 16519687]; Ser32 [HPRD, KEA, PhosphoSite, phosphoELM; PMID 12714602, 18669648, 20068231, 16517729, 16519687, 17081983]; Ser87 [KEA; PMID 16519687]; Ser88 [HPRD, KEA, PhosphoSite; PMID 16519687]; Thr110 [HPRD, KEA, PhosphoSite, phosphoELM; PMID 12714602, 17924679, 18669648, 20068231, 16517729, 16519687]
MCM7: Ser121 [PhosphoSite, REACH, RLIMS-P; PMID 23720738, 30062004]
MCTS1: Ser118 [PhosphoSite, dbPTM; PMID 17016429]; Ser119 [PhosphoSite]
MDM4: Ser96 [PhosphoSite, SIGNOR; PMID 15735705]
MEF2C: Ser396 [HPRD, KEA, PhosphoSite, REACH, SIGNOR; PMID 16478538]; Ser406 [HPRD, PhosphoSite, phosphoELM]
MIR9-1HG: Ser60 [phosphoELM]
MKI67: Thr761 [HPRD, PhosphoSite, phosphoELM]; Thr1943 [PhosphoSite]
MORC2: Thr717 [SIGNOR; PMID 36967563]; Thr733 [SIGNOR; PMID 36967563]
MPLKIP: Ser93 [HPRD, PhosphoSite, SIGNOR, phosphoELM; PMID 17310276]; Ser104 [HPRD, PhosphoSite, SIGNOR, phosphoELM; PMID 17310276]; Thr120 [HPRD, PhosphoSite, SIGNOR, phosphoELM; PMID 17310276]
MTHFR: Thr34 [PhosphoSite, REACH, RLIMS-P, SIGNOR, Sparser; PMID 24769206, 28820331]
MYOD1: Ser5 [KEA, REACH, RLIMS-P, SIGNOR, phosphoELM; PMID 14749395, 17014844]; Ser200 [KEA, REACH, RLIMS-P, SIGNOR, Sparser, phosphoELM; PMID 10082583, 10942602, 14749395, 9710583, 10764802, 17014844, 21902831]; Ser201 [KEA, phosphoELM; PMID 14749395, 9710583]
NAGK: Ser76 [PhosphoSite]; Ser122 [HPRD, PhosphoSite, phosphoELM]
NANOG: Ser65 [PhosphoSite]; Ser71 [PhosphoSite]
NCAPD3: Thr1415 [PhosphoSite, REACH, Sparser; PMID 24934155, 30576375]
NCAPG: Thr308 [PhosphoSite]; Thr332 [PhosphoSite]; Thr931 [HPRD, PhosphoSite, phosphoELM]
NCKAP5L: Ser440 [PhosphoSite]; Ser451 [PhosphoSite]; Ser470 [PhosphoSite]; Ser477 [PhosphoSite]; Ser571 [PhosphoSite]; Ser577 [PhosphoSite]; Ser767 [PhosphoSite]
NCL: Thr121 [HPRD, KEA, PhosphoSite, phosphoELM; PMID 18669648]; Thr641 [PhosphoSite]; Thr707 [PhosphoSite]
NCOA1: Thr1426 [PhosphoSite]
NCOA3: Ser728 [HPRD, PhosphoSite, REACH, SIGNOR, Sparser, phosphoELM; PMID 22163316]; Ser867 [HPRD, KEA, PhosphoSite, REACH, phosphoELM; PMID 17570479, 22163316]
NDE1: Thr191 [PhosphoSite, SIGNOR; PMID 16682949]; Thr215 [HPRD, KEA, PhosphoSite, SIGNOR, Sparser, phosphoELM; PMID 12556484, 18669648, 20068231, 24093049, 16682949]; Thr228 [PhosphoSite, SIGNOR; PMID 16682949]; Ser239 [HPRD, KEA, PhosphoSite, phosphoELM; PMID 12556484, 18669648, 20068231]; Thr243 [PhosphoSite, SIGNOR; PMID 16682949]; Thr246 [PhosphoSite, REACH, SIGNOR, Sparser; PMID 24093049, 29930206, 33390896, 16682949]; Ser282 [PhosphoSite, SIGNOR; PMID 16682949]
NDEL1: Thr219 [HPRD, KEA, PhosphoSite, REACH, RLIMS-P, SIGNOR, Sparser, dbPTM, phosphoELM; PMID 17570479, 18347064, 24785679, 12556484, 18669648]; Ser242 [HPRD, KEA, PhosphoSite, SIGNOR, dbPTM; PMID 17570479, 12556484]; Thr245 [HPRD, KEA, PhosphoSite, REACH, SIGNOR, dbPTM, phosphoELM; PMID 17570479, 24785679, 12556484, 18669648]
NDUFA12: Thr120 [PhosphoSite, SIGNOR; PMID 24746669]; Thr142 [PhosphoSite]
NDUFB6: Thr5 [PhosphoSite]; Ser29 [PhosphoSite, SIGNOR; PMID 24746669]; Ser55 [PhosphoSite, SIGNOR; PMID 24746669]
NDUFS2: Ser364 [PhosphoSite, SIGNOR; PMID 24746669]
NDUFV1: Thr383 [PhosphoSite, SIGNOR; PMID 24746669]
NDUFV3: Ser105 [PhosphoSite]
NEDD1: Ser411 [PhosphoSite]; Ser460 [PhosphoSite, REACH, SIGNOR, Sparser; PMID 33280275, 21690413]; Thr550 [PhosphoSite, REACH, RLIMS-P, SIGNOR, Sparser, dbPTM; PMID 19509060, 33280275]; Thr557 [PhosphoSite]
NEK9: Thr210 [PhosphoSite, SIGNOR; PMID 21642957]
NES: Thr315 [HPRD, KEA, PhosphoSite, phosphoELM; PMID 11278541, 12832492, 18669648, 20068231]; Thr1299 [HPRD, phosphoELM]
NFAT5: Thr135 [SIGNOR; PMID 21209322]
NHERF1: Ser280 [PhosphoSite, REACH, RLIMS-P, SIGNOR, Sparser; PMID 15701524, 20937695, 22523604, 26862730]; Ser302 [PhosphoSite, REACH, RLIMS-P, Sparser; PMID 11533036, 15701524, 22523604, 26862730]
NIFK: Thr238 [HPRD, PhosphoSite, REACH, SIGNOR, Sparser, phosphoELM; PMID 16244663, 25826659]
NINL: Ser185 [PhosphoSite, REACH, RLIMS-P, SIGNOR, Sparser; PMID 20890132, 21505454]; Ser589 [PhosphoSite, SIGNOR; PMID 20890132]
NME1: Thr94 [PhosphoSite]; Thr119 [HPRD, PhosphoSite, phosphoELM]; Ser120 [PhosphoSite, SIGNOR; PMID 18234856]; Ser145 [HPRD, PhosphoSite, phosphoELM]
NME2: Thr94 [PhosphoSite, phosphoELM]
NOLC1: Thr607 [HPRD, KEA, PhosphoSite, phosphoELM; PMID 17570479]; Thr610 [HPRD, PhosphoSite, phosphoELM]
NPM1: Ser70 [HPRD, PhosphoSite, SIGNOR, phosphoELM; PMID 19933706]; Thr199 [HPRD, KEA, PhosphoSite, REACH, RLIMS-P, SIGNOR, Sparser, dbPTM, phosphoELM; PMID 11278991, 15190079, 16083285, 17081983, 17570479, 7213797, 81161106, 12058066, 16912078, 22285574, 25908633, 27253419, 27553022, 27619510, 17287340, 17924679, 20333249]; Thr205 [HPRD, KEA; PMID 11278991, 17287340, 20068231, 14670079]; Thr208 [HPRD, KEA; PMID 11278991, 17287340, 20068231, 14670079]; Thr219 [HPRD, KEA, PhosphoSite, dbPTM, phosphoELM; PMID 12058066, 20068231]; Thr234 [HPRD, KEA, PhosphoSite, REACH, SIGNOR, dbPTM, phosphoELM; PMID 11278991, 17287340, 20068231, 12058066, 14670079, 25908633, 26536659, 18669648]; Thr237 [HPRD, KEA, PhosphoSite, REACH, RLIMS-P, SIGNOR, dbPTM, phosphoELM; PMID 11278991, 17287340, 20068231, 12058066, 14670079, 17570479, 25908633, 26536659, 18669648]
NSFL1C: Ser29 [HPRD, KEA; PMID 12810701, 18669648, 19651622, 20068231]; Ser140 [HPRD, KEA, PhosphoSite, SIGNOR, phosphoELM; PMID 12810701, 18669648, 19651622, 20068231]
NUAK1: Ser445 [PhosphoSite]
NUCKS1: Ser181 [HPRD, PhosphoSite, SIGNOR, phosphoELM; PMID 12413487]
NUMA1: Thr2015 [PhosphoSite]; Thr2055 [HPRD, PhosphoSite, REACH, RLIMS-P, SIGNOR, Sparser, phosphoELM; PMID 23921553, 24109598, 24241204, 26832443, 30823600, 33280275]; Ser2087 [PhosphoSite]; Thr2106 [HPRD, PhosphoSite, phosphoELM]
NUP210: Ser1881 [HPRD, KEA, PhosphoSite, SIGNOR, phosphoELM; PMID 18669648, 20068231, 8672508]
NUP50: Ser221 [HPRD, PhosphoSite, SIGNOR, phosphoELM; PMID 19767751]
NUP98: Thr529 [HPRD, PhosphoSite, phosphoELM]; Thr536 [HPRD, PhosphoSite]; Ser595 [HPRD, PhosphoSite, phosphoELM]; Ser606 [HPRD, PhosphoSite, phosphoELM]; Ser612 [SIGNOR, Sparser; PMID 21335236, 25247763]; Ser623 [SIGNOR, Sparser; PMID 21335236, 25247763]; Thr653 [HPRD, PhosphoSite]; Thr670 [SIGNOR; PMID 21335236]
NUSAP1: Thr300 [PhosphoSite, SIGNOR; PMID 22101338]; Thr338 [HPRD, PhosphoSite, SIGNOR, phosphoELM; PMID 22101338]
ODF2: Ser796 [PhosphoSite]; Ser820 [REACH, SIGNOR; PMID 27308323, 19386263]
OGFR: Ser378 [HPRD, PhosphoSite, phosphoELM]
ORC1: Ser258 [HPRD, KEA, PhosphoSite, SIGNOR, phosphoELM; PMID 11931757]; Ser273 [HPRD, KEA, PhosphoSite, SIGNOR, phosphoELM; PMID 11931757]; Thr375 [HPRD, KEA, PhosphoSite, SIGNOR, phosphoELM; PMID 11931757]
ORC6: Thr195 [HPRD, PhosphoSite, phosphoELM]
OSBP2: Ser762 [PhosphoSite]; Ser763 [PhosphoSite]; Ser766 [PhosphoSite]; Ser768 [PhosphoSite]
PAICS: Ser27 [HPRD, PhosphoSite, phosphoELM]
PAK1: Thr212 [HPRD, KEA, PhosphoSite, REACH, phosphoELM; PMID 11604394, 12176333, 17114649, 17570479, 19165420, 19298660]
PALLD: Ser641 [HPRD, PhosphoSite, phosphoELM]; Ser766 [PhosphoSite]
PAPOLA: Ser537 [SIGNOR; PMID 34048556]; Ser545 [SIGNOR; PMID 34048556]; Ser558 [SIGNOR; PMID 34048556]
PBK: Thr9 [HPRD, KEA, PhosphoSite, REACH, RLIMS-P, SIGNOR, Sparser, phosphoELM; PMID 15541388, 19413330, 20068231, 16291951, 20471474, 25575812, 27016416, 28412249, 28780319]
PDCD1: Ser261 [SIGNOR; PMID 36104103]
PDIA3: Ser456 [PhosphoSite]
PDPK1: Thr354 [PhosphoSite, RLIMS-P; PMID 27636107]
PDS5B: Thr1370 [HPRD, PhosphoSite, phosphoELM]
PEX14: Ser232 [PhosphoSite]
PHF8: Ser69 [PhosphoSite, dbPTM; PMID 20622854]; Ser120 [HPRD, PhosphoSite, dbPTM, phosphoELM; PMID 15302935, 19413330, 19690332, 20622854]

Enzyme: CDK1 (part 2 of 3)
Protein name: Cyclin-dependent kinase 1